EC 3.2.1.192: ginsenoside Rb1 beta-glucosidase

Reaction catalysed:
- (20S)-ginsenoside Rb1 + 2 H2O = (20S)-ginsenoside Rg3 + 2 D-glucose
Comments:
- Ginsenosidases catalyze the hydrolysis of glycosyl moieties attached to the C-3, C-6 or C-20 position of ginsenosides.
- They are specific with respect to the nature of the glycosidic linkage, the position and the order in which the linkages are cleaved.
- Ginsenoside Rb1 beta-glucosidase specifically and sequentially hydrolyzes the 20-[beta-D-glucopyranosyl-(1->6)-beta-D glucopyranosyloxy] residues attached to position 20 by first hydrolyzing the (1->6)-glucosidic bond to generate ginsenoside Rd as an intermediate, followed by hydrolysis of the remaining 20-O-beta-D-glucosidic bond.
Class: Hydrolases (EC 3.-.-.-) > Glycosylases (EC 3.2.-.-) > Glycosidases, i.e. enzymes hydrolyzing O- and S-glycosyl compounds (EC 3.2.1.-)
Rhea reactions: (20S)-ginsenoside Rb1 + 2 H2O = (20S)-ginsenoside Rg3 + 2 D-glucose (RHEA:38335)
